Relations of Homo sapiens FAM86B3P in Comparative Toxicogenomics Database, through Pathway Commons

FAM86B3P is affected by 17beta-estradiol [PMID 31614463]; N,N-diethyl-m-toluamide [PMID 28991164]; benzo[a]pyrene [PMID 27901495]; bisphenol A [PMID 27685785]; cisplatin [PMID 27594783]; fipronil [PMID 28991164]; gold molecular entity [PMID 34973136]; leflunomide [PMID 28988120]; methotrexate [PMID 24449571]; paracetamol [PMID 29067470]; silicon dioxide [PMID 25895662]; sodium arsenite [PMID 34032870].